Reaction: peptide antibiotic [side 1] = peptide antibiotic [side 2]
Mass and charge balanced. Transport between compartments.

The same reaction in each source database:
- ModelSEED: Peptide-Antibiotics [outside] = Peptide-Antibiotics [inside]

Names: TRANS-RXN-205A.cp

Source identifiers: ModelSEED rxn29078
MetaNetX MNXR178647
